Organism: Plasmodium falciparum 3D7
Source: Malaria Parasite Metabolic Pathways (MPMP)

Proteins in the map:
- EF-G: PF3D7_0602400 (elongation factor G)
- EF-Ts: PF3D7_0305000 (elongation factor Ts)
- IF1: PF3D7_1469000 (translation initiation factor IF-1)
- IF3: PF3D7_1034600 (translation initiation factor IF-3, putative)
- RF2: PF3D7_0701300 (rifin, pseudogene)
- RRF1: PF3D7_0208600 (ribosome-recycling factor)

The pathway described above is: Components of translation machinery in apicoplast

Category: Physiology > Apicoplast functions
